VID24 (SGD:S000000309)
GO-CAM causal activity model. Organism: Saccharomyces cerevisiae S288C.

Annotated activities:
- VID24 acts in protein targeting to vacuole [mutant phenotype: PMID 12730205]
- VID24 acts in protein catabolic process in the vacuole [mutant phenotype: PMID 9508768]
- VID24 acts in proteasome-mediated ubiquitin-dependent protein catabolic process [mutant phenotype: PMID 15358789]
- VID24 has no recorded molecular function [no data found: GO_REF:0000015]
- VID24 acts in negative regulation of gluconeogenesis [mutant phenotype: PMID 12686616]
Other statements:
- VID24 (located in cytoplasmic vesicle) [direct assay: PMID 9508768]
- VID24 (located in cytosol) [high throughput direct assay: PMID 26928762]
- VID24 (part of GID complex) [direct assay: PMID 18508925]